MIBiG BGC0000153: stigmatellin

Organism: Stigmatella aurantiaca Sg a15 (NCBI taxon 675526)
Biosynthetic class: NRPS, Type I; PKS, Type I
Locus: AJ421825.1. Evidence linking the locus to the compound: Knock-out studies
Annotation: completeness complete, quality questionable.

Compounds
- stigmatellin: C30H42O7, 514.2931 Da; SMILES COC(\C=C\C=C\C(\C)=C\C)C(C)C(OC)C(C)CCC1=C(C)C(=O)C2=C(OC)C=C(OC)C(O)=C2O1; bioactivity: antifungal; database ids npatlas:NPA02028

Assembly line
Module 1 on stiA (PKS modular): ketosynthase - acyltransferase - ketoreductase (stereochemistry A) - dehydratase - enoylreductase - ACP
Module 2 on stiB (PKS modular): ketosynthase - acyltransferase - ketoreductase (stereochemistry A) - ACP
Module 3 on stiC (PKS modular): ketosynthase - acyltransferase - ketoreductase (stereochemistry B) - dehydratase - ACP
Module 4 on stiD (PKS modular): ketosynthase - acyltransferase - ketoreductase - methyltransferase - ACP
Module 5 on stiD (PKS modular): ketosynthase - acyltransferase - ketoreductase (stereochemistry A) - methyltransferase - ACP
Module 6 on stiE (PKS modular): ketosynthase - acyltransferase - ketoreductase (stereochemistry A) - dehydratase - enoylreductase - ACP
Module 7 on stiF (PKS modular): ketosynthase - acyltransferase - dehydratase - ACP
Module 8 on stiG (PKS modular): ketosynthase - acyltransferase - ketoreductase (stereochemistry B) - ACP. iterative
Module 9 on stiH (PKS modular): ketosynthase - acyltransferase - ACP. iterative

Genes, in cluster order
- CAD19077.1: cytochrome P450 monooxygenase. predicted role: biosynthetic, additional; domains p450
- CAD19078.1: protein kinase. predicted role: regulatory; domains Pkinase
- CAD19079.1: methyl transferase. predicted role: biosynthetic, additional
- CAD19080.1: acyl-CoA binding protein
- CAD19081.1: potassium channel beta chain. predicted role: biosynthetic, additional
- CAD19082.1: ribosome binding factor
- CAD19083.1
- CAD19084.1: cellulase
- stiA (CAD19085.1): StiA protein. role: scaffold biosynthesis; domain order ACP - PKS_KS(Hybrid-KS) - PKS_AT - PKS_AT - PKS_DH2 - PKS_KR - ACP
- stiB (CAD19086.1): StiB protein. role: scaffold biosynthesis; domain order PKS_KS(Hybrid-KS) - PKS_AT - PKS_KR - PKS_PP
- stiC (CAD19087.1): StiC protein. role: scaffold biosynthesis; domain order PKS_KS(Hybrid-KS) - PKS_AT - PKS_DH - PKS_KR - ACP
- stiD (CAD19088.1): StiD protein. role: scaffold biosynthesis; domain order PKS_KS(Hybrid-KS) - PKS_AT - oMT - PKS_KR - PKS_PP
- stiE (CAD19089.1): StiE protein. role: scaffold biosynthesis; domain order PKS_KS(Hybrid-KS) - PKS_AT - oMT - PKS_KR - PKS_PP
- stiF (CAD19090.1): StiF protein. role: scaffold biosynthesis; domain order PKS_KS(Hybrid-KS) - PKS_AT - PKS_DH2 - PKS_ER - PKS_KR - ACP
- stiG (CAD19091.1): StiG protein. role: scaffold biosynthesis; domain order PKS_KS(Hybrid-KS) - PKS_AT - PKS_DH2 - PKS_PP
- stiH (CAD19092.1): StiH protein. role: scaffold biosynthesis; domain order PKS_KS(Hybrid-KS) - PKS_AT - PKS_KR - PKS_PP
- stiJ (CAD19093.1): StiJ protein. role: scaffold biosynthesis; domain order PKS_KS(Hybrid-KS) - PKS_AT - PKS_PP
- stiK (CAD19094.1): methyl transferase. role: tailoring; domain order oMT
- stiL (CAD19095.1): cytochrome P450 dependent monooxygenase. role: tailoring (shown by knock-out)
- CAD19096.1: polynucleotide adenyltransferase

References: PMID 10320771